Published model mus_musculus: Cyanoamino acid metabolism
Organism: an organism that the file does not name
2 reactions.
The model file names no subsystems; reactions are grouped by the subsystem or pathway that their identifiers have in BiGG, VMH, KEGG or MetaCyc, so a group may be only a fragment of its pathway.

1. (5-Glutamyl)-peptide:amino-acid 5-glutamyltransferase (R03970)
   L-Glutamate + 3-Cyano-L-alanine → H2O + gamma-Glutamyl-beta-cyanoalanine  (cytosol)

2. (5-Glutamyl)-peptide:amino-acid 5-glutamyltransferase (R03971)
   Glutamate + 3-Cyano-L-alanine → H2O + CO2 + gamma-Glutamyl-beta-aminopropiononitrile  (cytosol)